Taz1p (UniProt N1NWI7) (part 24 of 35)

Organism: Saccharomyces cerevisiae S288C

Metabolites:
CL(10:0/14:0/18:1(9Z)/26:1(11Z)); CL(10:0/14:0/18:1(9Z)/26:1(9Z)); CL(10:0/14:0/18:1(9Z)/28:0); CL(10:0/14:0/18:1(9Z)/28:1(11Z)); CL(10:0/14:0/18:1(9Z)/28:1(9Z)); CL(10:0/14:0/18:1(9Z)/30:0); CL(10:0/14:0/20:0/20:0); CL(10:0/14:0/20:0/20:1(11Z)); CL(10:0/14:0/20:0/20:1(13Z)); CL(10:0/14:0/20:0/22:0); CL(10:0/14:0/20:0/22:1(11Z)); CL(10:0/14:0/20:0/22:1(9Z)); CL(10:0/14:0/20:0/24:0); CL(10:0/14:0/20:0/24:1(11Z)); CL(10:0/14:0/20:0/24:1(9Z)); CL(10:0/14:0/20:0/26:0); CL(10:0/14:0/20:0/26:1(11Z)); CL(10:0/14:0/20:0/26:1(9Z)); CL(10:0/14:0/20:0/28:0); CL(10:0/14:0/20:0/28:1(11Z)); CL(10:0/14:0/20:0/28:1(9Z)); CL(10:0/14:0/20:1(11Z)/20:1(11Z)); CL(10:0/14:0/20:1(11Z)/20:1(13Z)); CL(10:0/14:0/20:1(11Z)/22:0); CL(10:0/14:0/20:1(11Z)/22:1(11Z)); CL(10:0/14:0/20:1(11Z)/22:1(9Z)); CL(10:0/14:0/20:1(11Z)/24:0); CL(10:0/14:0/20:1(11Z)/24:1(11Z)); CL(10:0/14:0/20:1(11Z)/24:1(9Z)); CL(10:0/14:0/20:1(11Z)/26:0); CL(10:0/14:0/20:1(11Z)/26:1(11Z)); CL(10:0/14:0/20:1(11Z)/26:1(9Z)); CL(10:0/14:0/20:1(11Z)/28:0); CL(10:0/14:0/20:1(11Z)/28:1(11Z)); CL(10:0/14:0/20:1(11Z)/28:1(9Z)); CL(10:0/14:0/20:1(13Z)/20:1(11Z)); CL(10:0/14:0/20:1(13Z)/20:1(13Z)); CL(10:0/14:0/20:1(13Z)/22:0); CL(10:0/14:0/20:1(13Z)/22:1(11Z)); CL(10:0/14:0/20:1(13Z)/22:1(9Z)); CL(10:0/14:0/20:1(13Z)/24:0); CL(10:0/14:0/20:1(13Z)/24:1(11Z)); CL(10:0/14:0/20:1(13Z)/24:1(9Z)); CL(10:0/14:0/20:1(13Z)/26:0); CL(10:0/14:0/20:1(13Z)/26:1(11Z)); CL(10:0/14:0/20:1(13Z)/26:1(9Z)); CL(10:0/14:0/20:1(13Z)/28:0); CL(10:0/14:0/20:1(13Z)/28:1(11Z)); CL(10:0/14:0/20:1(13Z)/28:1(9Z)); CL(10:0/14:0/22:0/22:0); CL(10:0/14:0/22:0/22:1(11Z)); CL(10:0/14:0/22:0/22:1(9Z)); CL(10:0/14:0/22:0/24:0); CL(10:0/14:0/22:0/24:1(11Z)); CL(10:0/14:0/22:0/24:1(9Z)); CL(10:0/14:0/22:0/26:0); CL(10:0/14:0/22:0/26:1(11Z)); CL(10:0/14:0/22:0/26:1(9Z)); CL(10:0/14:0/22:1(11Z)/22:1(11Z)); CL(10:0/14:0/22:1(11Z)/22:1(9Z)); CL(10:0/14:0/22:1(11Z)/24:0); CL(10:0/14:0/22:1(11Z)/24:1(11Z)); CL(10:0/14:0/22:1(11Z)/24:1(9Z)); CL(10:0/14:0/22:1(11Z)/26:0); CL(10:0/14:0/22:1(11Z)/26:1(11Z)); CL(10:0/14:0/22:1(11Z)/26:1(9Z)); CL(10:0/14:0/22:1(9Z)/22:1(11Z)); CL(10:0/14:0/22:1(9Z)/22:1(9Z)); CL(10:0/14:0/22:1(9Z)/24:0); CL(10:0/14:0/22:1(9Z)/24:1(11Z)); CL(10:0/14:0/22:1(9Z)/24:1(9Z)); CL(10:0/14:0/22:1(9Z)/26:0); CL(10:0/14:0/22:1(9Z)/26:1(11Z)); CL(10:0/14:0/22:1(9Z)/26:1(9Z)); CL(10:0/14:0/23:1(11Z)/23:1(11Z)); CL(10:0/14:0/23:1(11Z)/23:1(9Z)); CL(10:0/14:0/23:1(11Z)/25:0); CL(10:0/14:0/23:1(11Z)/25:1(11Z)); CL(10:0/14:0/23:1(11Z)/25:1(9Z)); CL(10:0/14:0/23:1(9Z)/23:1(11Z)); CL(10:0/14:0/23:1(9Z)/23:1(9Z)); CL(10:0/14:0/23:1(9Z)/25:0); CL(10:0/14:0/23:1(9Z)/25:1(11Z)); CL(10:0/14:0/23:1(9Z)/25:1(9Z)); CL(10:0/14:0/24:0/24:0); CL(10:0/14:0/24:1(11Z)/24:0); CL(10:0/14:0/24:1(11Z)/24:1(11Z)); CL(10:0/14:0/24:1(11Z)/24:1(9Z)); CL(10:0/14:0/24:1(9Z)/24:0); CL(10:0/14:0/24:1(9Z)/24:1(11Z)); CL(10:0/14:0/24:1(9Z)/24:1(9Z)); CL(10:0/14:1(11Z)/14:1(11Z)/22:0); CL(10:0/14:1(11Z)/14:1(11Z)/22:1(11Z)); CL(10:0/14:1(11Z)/14:1(11Z)/22:1(9Z)); CL(10:0/14:1(11Z)/14:1(11Z)/24:0); CL(10:0/14:1(11Z)/14:1(11Z)/24:1(11Z)); CL(10:0/14:1(11Z)/14:1(11Z)/24:1(9Z)); CL(10:0/14:1(11Z)/14:1(11Z)/26:0); CL(10:0/14:1(11Z)/14:1(11Z)/26:1(11Z)); CL(10:0/14:1(11Z)/14:1(11Z)/26:1(9Z)); CL(10:0/14:1(11Z)/14:1(11Z)/28:0); CL(10:0/14:1(11Z)/14:1(11Z)/28:1(11Z)); CL(10:0/14:1(11Z)/14:1(11Z)/28:1(9Z)); CL(10:0/14:1(11Z)/14:1(11Z)/30:0); CL(10:0/14:1(11Z)/14:1(9Z)/22:0); CL(10:0/14:1(11Z)/14:1(9Z)/22:1(11Z)); CL(10:0/14:1(11Z)/14:1(9Z)/22:1(9Z)); CL(10:0/14:1(11Z)/14:1(9Z)/24:0); CL(10:0/14:1(11Z)/14:1(9Z)/24:1(11Z)); CL(10:0/14:1(11Z)/14:1(9Z)/24:1(9Z)); CL(10:0/14:1(11Z)/14:1(9Z)/26:0); CL(10:0/14:1(11Z)/14:1(9Z)/26:1(11Z)); CL(10:0/14:1(11Z)/14:1(9Z)/26:1(9Z)); CL(10:0/14:1(11Z)/14:1(9Z)/28:0); CL(10:0/14:1(11Z)/14:1(9Z)/28:1(11Z)); CL(10:0/14:1(11Z)/14:1(9Z)/28:1(9Z)); CL(10:0/14:1(11Z)/14:1(9Z)/30:0); CL(10:0/14:1(11Z)/15:0/23:1(11Z)); CL(10:0/14:1(11Z)/15:0/23:1(9Z)); CL(10:0/14:1(11Z)/15:0/25:0); CL(10:0/14:1(11Z)/15:0/25:1(11Z)); CL(10:0/14:1(11Z)/15:0/25:1(9Z)); CL(10:0/14:1(11Z)/15:0/27:0); CL(10:0/14:1(11Z)/15:0/27:1(11Z)); CL(10:0/14:1(11Z)/15:0/27:1(9Z)); CL(10:0/14:1(11Z)/15:0/29:0); CL(10:0/14:1(11Z)/15:1(11Z)/23:1(11Z)); CL(10:0/14:1(11Z)/15:1(11Z)/23:1(9Z)); CL(10:0/14:1(11Z)/15:1(11Z)/25:0); CL(10:0/14:1(11Z)/15:1(11Z)/25:1(11Z)); CL(10:0/14:1(11Z)/15:1(11Z)/25:1(9Z)); CL(10:0/14:1(11Z)/15:1(11Z)/27:0); CL(10:0/14:1(11Z)/15:1(11Z)/27:1(11Z)); CL(10:0/14:1(11Z)/15:1(11Z)/27:1(9Z)); CL(10:0/14:1(11Z)/15:1(11Z)/29:0); CL(10:0/14:1(11Z)/15:1(9Z)/23:1(11Z)); CL(10:0/14:1(11Z)/15:1(9Z)/23:1(9Z)); CL(10:0/14:1(11Z)/15:1(9Z)/25:0); CL(10:0/14:1(11Z)/15:1(9Z)/25:1(11Z)); CL(10:0/14:1(11Z)/15:1(9Z)/25:1(9Z)); CL(10:0/14:1(11Z)/15:1(9Z)/27:0); CL(10:0/14:1(11Z)/15:1(9Z)/27:1(11Z)); CL(10:0/14:1(11Z)/15:1(9Z)/27:1(9Z)); CL(10:0/14:1(11Z)/15:1(9Z)/29:0); CL(10:0/14:1(11Z)/16:0/20:0); CL(10:0/14:1(11Z)/16:0/20:1(11Z)); CL(10:0/14:1(11Z)/16:0/20:1(13Z)); CL(10:0/14:1(11Z)/16:0/22:0); CL(10:0/14:1(11Z)/16:0/22:1(11Z)); CL(10:0/14:1(11Z)/16:0/22:1(9Z)); CL(10:0/14:1(11Z)/16:0/24:0); CL(10:0/14:1(11Z)/16:0/24:1(11Z)); CL(10:0/14:1(11Z)/16:0/24:1(9Z)); CL(10:0/14:1(11Z)/16:0/26:0); CL(10:0/14:1(11Z)/16:0/26:1(11Z)); CL(10:0/14:1(11Z)/16:0/26:1(9Z)); CL(10:0/14:1(11Z)/16:0/28:0); CL(10:0/14:1(11Z)/16:0/28:1(11Z)); CL(10:0/14:1(11Z)/16:0/28:1(9Z)); CL(10:0/14:1(11Z)/16:0/30:0); CL(10:0/14:1(11Z)/16:1(11Z)/20:0); CL(10:0/14:1(11Z)/16:1(11Z)/20:1(11Z)); CL(10:0/14:1(11Z)/16:1(11Z)/20:1(13Z)); CL(10:0/14:1(11Z)/16:1(11Z)/22:0); CL(10:0/14:1(11Z)/16:1(11Z)/22:1(11Z)); CL(10:0/14:1(11Z)/16:1(11Z)/22:1(9Z)); CL(10:0/14:1(11Z)/16:1(11Z)/24:0); CL(10:0/14:1(11Z)/16:1(11Z)/24:1(11Z)); CL(10:0/14:1(11Z)/16:1(11Z)/24:1(9Z)); CL(10:0/14:1(11Z)/16:1(11Z)/26:0); CL(10:0/14:1(11Z)/16:1(11Z)/26:1(11Z)); CL(10:0/14:1(11Z)/16:1(11Z)/26:1(9Z)); CL(10:0/14:1(11Z)/16:1(11Z)/28:0); CL(10:0/14:1(11Z)/16:1(11Z)/28:1(11Z)); CL(10:0/14:1(11Z)/16:1(11Z)/28:1(9Z)); CL(10:0/14:1(11Z)/16:1(11Z)/30:0); CL(10:0/14:1(11Z)/16:1(9Z)/20:0); CL(10:0/14:1(11Z)/16:1(9Z)/20:1(11Z)); CL(10:0/14:1(11Z)/16:1(9Z)/20:1(13Z)); CL(10:0/14:1(11Z)/16:1(9Z)/22:0); CL(10:0/14:1(11Z)/16:1(9Z)/22:1(11Z)); CL(10:0/14:1(11Z)/16:1(9Z)/22:1(9Z)); CL(10:0/14:1(11Z)/16:1(9Z)/24:0); CL(10:0/14:1(11Z)/16:1(9Z)/24:1(11Z)); CL(10:0/14:1(11Z)/16:1(9Z)/24:1(9Z)); CL(10:0/14:1(11Z)/16:1(9Z)/26:0); CL(10:0/14:1(11Z)/16:1(9Z)/26:1(11Z)); CL(10:0/14:1(11Z)/16:1(9Z)/26:1(9Z)); CL(10:0/14:1(11Z)/16:1(9Z)/28:0); CL(10:0/14:1(11Z)/16:1(9Z)/28:1(11Z)); CL(10:0/14:1(11Z)/16:1(9Z)/28:1(9Z)); CL(10:0/14:1(11Z)/16:1(9Z)/30:0); CL(10:0/14:1(11Z)/18:0/18:0); CL(10:0/14:1(11Z)/18:0/18:1(11Z)); CL(10:0/14:1(11Z)/18:0/18:1(9Z)); CL(10:0/14:1(11Z)/18:0/20:0); CL(10:0/14:1(11Z)/18:0/20:1(11Z)); CL(10:0/14:1(11Z)/18:0/20:1(13Z)); CL(10:0/14:1(11Z)/18:0/22:0); CL(10:0/14:1(11Z)/18:0/22:1(11Z)); CL(10:0/14:1(11Z)/18:0/22:1(9Z)); CL(10:0/14:1(11Z)/18:0/24:0); CL(10:0/14:1(11Z)/18:0/24:1(11Z)); CL(10:0/14:1(11Z)/18:0/24:1(9Z)); CL(10:0/14:1(11Z)/18:0/26:0); CL(10:0/14:1(11Z)/18:0/26:1(11Z)); CL(10:0/14:1(11Z)/18:0/26:1(9Z)); CL(10:0/14:1(11Z)/18:0/28:0); CL(10:0/14:1(11Z)/18:0/28:1(11Z)); CL(10:0/14:1(11Z)/18:0/28:1(9Z)); CL(10:0/14:1(11Z)/18:0/30:0); CL(10:0/14:1(11Z)/18:1(11Z)/18:1(11Z)); CL(10:0/14:1(11Z)/18:1(11Z)/18:1(9Z)); CL(10:0/14:1(11Z)/18:1(11Z)/20:0); CL(10:0/14:1(11Z)/18:1(11Z)/20:1(11Z)); CL(10:0/14:1(11Z)/18:1(11Z)/20:1(13Z)); CL(10:0/14:1(11Z)/18:1(11Z)/22:0); CL(10:0/14:1(11Z)/18:1(11Z)/22:1(11Z)); CL(10:0/14:1(11Z)/18:1(11Z)/22:1(9Z)); CL(10:0/14:1(11Z)/18:1(11Z)/24:0); CL(10:0/14:1(11Z)/18:1(11Z)/24:1(11Z)); CL(10:0/14:1(11Z)/18:1(11Z)/24:1(9Z)); CL(10:0/14:1(11Z)/18:1(11Z)/26:0); CL(10:0/14:1(11Z)/18:1(11Z)/26:1(11Z)); CL(10:0/14:1(11Z)/18:1(11Z)/26:1(9Z)); CL(10:0/14:1(11Z)/18:1(11Z)/28:0); CL(10:0/14:1(11Z)/18:1(11Z)/28:1(11Z)); CL(10:0/14:1(11Z)/18:1(11Z)/28:1(9Z)); CL(10:0/14:1(11Z)/18:1(11Z)/30:0); CL(10:0/14:1(11Z)/18:1(9Z)/18:1(11Z)); CL(10:0/14:1(11Z)/18:1(9Z)/18:1(9Z)); CL(10:0/14:1(11Z)/18:1(9Z)/20:0); CL(10:0/14:1(11Z)/18:1(9Z)/20:1(11Z)); CL(10:0/14:1(11Z)/18:1(9Z)/20:1(13Z)); CL(10:0/14:1(11Z)/18:1(9Z)/22:0); CL(10:0/14:1(11Z)/18:1(9Z)/22:1(11Z)); CL(10:0/14:1(11Z)/18:1(9Z)/22:1(9Z)); CL(10:0/14:1(11Z)/18:1(9Z)/24:0); CL(10:0/14:1(11Z)/18:1(9Z)/24:1(11Z)); CL(10:0/14:1(11Z)/18:1(9Z)/24:1(9Z)); CL(10:0/14:1(11Z)/18:1(9Z)/26:0); CL(10:0/14:1(11Z)/18:1(9Z)/26:1(11Z)); CL(10:0/14:1(11Z)/18:1(9Z)/26:1(9Z)); CL(10:0/14:1(11Z)/18:1(9Z)/28:0); CL(10:0/14:1(11Z)/18:1(9Z)/28:1(11Z)); CL(10:0/14:1(11Z)/18:1(9Z)/28:1(9Z)); CL(10:0/14:1(11Z)/18:1(9Z)/30:0); CL(10:0/14:1(11Z)/20:0/20:0); CL(10:0/14:1(11Z)/20:0/20:1(11Z)); CL(10:0/14:1(11Z)/20:0/20:1(13Z)); CL(10:0/14:1(11Z)/20:0/22:0); CL(10:0/14:1(11Z)/20:0/22:1(11Z)); CL(10:0/14:1(11Z)/20:0/22:1(9Z)); CL(10:0/14:1(11Z)/20:0/24:0); CL(10:0/14:1(11Z)/20:0/24:1(11Z)); CL(10:0/14:1(11Z)/20:0/24:1(9Z)); CL(10:0/14:1(11Z)/20:0/26:0); CL(10:0/14:1(11Z)/20:0/26:1(11Z)); CL(10:0/14:1(11Z)/20:0/26:1(9Z)); CL(10:0/14:1(11Z)/20:0/28:0); CL(10:0/14:1(11Z)/20:0/28:1(11Z)); CL(10:0/14:1(11Z)/20:0/28:1(9Z)); CL(10:0/14:1(11Z)/20:1(11Z)/20:1(11Z)); CL(10:0/14:1(11Z)/20:1(11Z)/20:1(13Z)); CL(10:0/14:1(11Z)/20:1(11Z)/22:0); CL(10:0/14:1(11Z)/20:1(11Z)/22:1(11Z)); CL(10:0/14:1(11Z)/20:1(11Z)/22:1(9Z)); CL(10:0/14:1(11Z)/20:1(11Z)/24:0); CL(10:0/14:1(11Z)/20:1(11Z)/24:1(11Z)); CL(10:0/14:1(11Z)/20:1(11Z)/24:1(9Z)); CL(10:0/14:1(11Z)/20:1(11Z)/26:0); CL(10:0/14:1(11Z)/20:1(11Z)/26:1(11Z)); CL(10:0/14:1(11Z)/20:1(11Z)/26:1(9Z)); CL(10:0/14:1(11Z)/20:1(11Z)/28:0); CL(10:0/14:1(11Z)/20:1(11Z)/28:1(11Z)); CL(10:0/14:1(11Z)/20:1(11Z)/28:1(9Z)); CL(10:0/14:1(11Z)/20:1(13Z)/20:1(11Z)); CL(10:0/14:1(11Z)/20:1(13Z)/20:1(13Z)); CL(10:0/14:1(11Z)/20:1(13Z)/22:0); CL(10:0/14:1(11Z)/20:1(13Z)/22:1(11Z)); CL(10:0/14:1(11Z)/20:1(13Z)/22:1(9Z)); CL(10:0/14:1(11Z)/20:1(13Z)/24:0); CL(10:0/14:1(11Z)/20:1(13Z)/24:1(11Z)); CL(10:0/14:1(11Z)/20:1(13Z)/24:1(9Z)); CL(10:0/14:1(11Z)/20:1(13Z)/26:0); CL(10:0/14:1(11Z)/20:1(13Z)/26:1(11Z)); CL(10:0/14:1(11Z)/20:1(13Z)/26:1(9Z)); CL(10:0/14:1(11Z)/20:1(13Z)/28:0); CL(10:0/14:1(11Z)/20:1(13Z)/28:1(11Z)); CL(10:0/14:1(11Z)/20:1(13Z)/28:1(9Z)); CL(10:0/14:1(11Z)/22:0/22:0); CL(10:0/14:1(11Z)/22:0/22:1(11Z)); CL(10:0/14:1(11Z)/22:0/22:1(9Z)); CL(10:0/14:1(11Z)/22:0/24:0); CL(10:0/14:1(11Z)/22:0/24:1(11Z)); CL(10:0/14:1(11Z)/22:0/24:1(9Z)); CL(10:0/14:1(11Z)/22:0/26:0); CL(10:0/14:1(11Z)/22:0/26:1(11Z)); CL(10:0/14:1(11Z)/22:0/26:1(9Z)); CL(10:0/14:1(11Z)/22:1(11Z)/22:1(11Z)); CL(10:0/14:1(11Z)/22:1(11Z)/22:1(9Z)); CL(10:0/14:1(11Z)/22:1(11Z)/24:0); CL(10:0/14:1(11Z)/22:1(11Z)/24:1(11Z)); CL(10:0/14:1(11Z)/22:1(11Z)/24:1(9Z)); CL(10:0/14:1(11Z)/22:1(11Z)/26:0); CL(10:0/14:1(11Z)/22:1(11Z)/26:1(11Z)); CL(10:0/14:1(11Z)/22:1(11Z)/26:1(9Z)); CL(10:0/14:1(11Z)/22:1(9Z)/22:1(11Z)); CL(10:0/14:1(11Z)/22:1(9Z)/22:1(9Z)); CL(10:0/14:1(11Z)/22:1(9Z)/24:0); CL(10:0/14:1(11Z)/22:1(9Z)/24:1(11Z)); CL(10:0/14:1(11Z)/22:1(9Z)/24:1(9Z)); CL(10:0/14:1(11Z)/22:1(9Z)/26:0); CL(10:0/14:1(11Z)/22:1(9Z)/26:1(11Z)); CL(10:0/14:1(11Z)/22:1(9Z)/26:1(9Z)); CL(10:0/14:1(11Z)/23:1(11Z)/23:1(11Z)); CL(10:0/14:1(11Z)/23:1(11Z)/23:1(9Z)); CL(10:0/14:1(11Z)/23:1(11Z)/25:0); CL(10:0/14:1(11Z)/23:1(11Z)/25:1(11Z)); CL(10:0/14:1(11Z)/23:1(11Z)/25:1(9Z)); CL(10:0/14:1(11Z)/23:1(9Z)/23:1(11Z)); CL(10:0/14:1(11Z)/23:1(9Z)/23:1(9Z)); CL(10:0/14:1(11Z)/23:1(9Z)/25:0); CL(10:0/14:1(11Z)/23:1(9Z)/25:1(11Z)); CL(10:0/14:1(11Z)/23:1(9Z)/25:1(9Z)); CL(10:0/14:1(11Z)/24:0/24:0); CL(10:0/14:1(11Z)/24:1(11Z)/24:0); CL(10:0/14:1(11Z)/24:1(11Z)/24:1(11Z)); CL(10:0/14:1(11Z)/24:1(11Z)/24:1(9Z)); CL(10:0/14:1(11Z)/24:1(9Z)/24:0); CL(10:0/14:1(11Z)/24:1(9Z)/24:1(11Z)); CL(10:0/14:1(11Z)/24:1(9Z)/24:1(9Z)); CL(10:0/14:1(9Z)/14:1(11Z)/22:0); CL(10:0/14:1(9Z)/14:1(11Z)/22:1(11Z)); CL(10:0/14:1(9Z)/14:1(11Z)/22:1(9Z)); CL(10:0/14:1(9Z)/14:1(11Z)/24:0); CL(10:0/14:1(9Z)/14:1(11Z)/24:1(11Z)); CL(10:0/14:1(9Z)/14:1(11Z)/24:1(9Z)); CL(10:0/14:1(9Z)/14:1(11Z)/26:0); CL(10:0/14:1(9Z)/14:1(11Z)/26:1(11Z)); CL(10:0/14:1(9Z)/14:1(11Z)/26:1(9Z)); CL(10:0/14:1(9Z)/14:1(11Z)/28:0); CL(10:0/14:1(9Z)/14:1(11Z)/28:1(11Z)); CL(10:0/14:1(9Z)/14:1(11Z)/28:1(9Z)); CL(10:0/14:1(9Z)/14:1(11Z)/30:0); CL(10:0/14:1(9Z)/14:1(9Z)/22:0); CL(10:0/14:1(9Z)/14:1(9Z)/22:1(11Z)); CL(10:0/14:1(9Z)/14:1(9Z)/22:1(9Z)); CL(10:0/14:1(9Z)/14:1(9Z)/24:0); CL(10:0/14:1(9Z)/14:1(9Z)/24:1(11Z)); CL(10:0/14:1(9Z)/14:1(9Z)/24:1(9Z)); CL(10:0/14:1(9Z)/14:1(9Z)/26:0); CL(10:0/14:1(9Z)/14:1(9Z)/26:1(11Z)); CL(10:0/14:1(9Z)/14:1(9Z)/26:1(9Z)); CL(10:0/14:1(9Z)/14:1(9Z)/28:0); CL(10:0/14:1(9Z)/14:1(9Z)/28:1(11Z)); CL(10:0/14:1(9Z)/14:1(9Z)/28:1(9Z)); CL(10:0/14:1(9Z)/14:1(9Z)/30:0); CL(10:0/14:1(9Z)/15:0/23:1(11Z)); CL(10:0/14:1(9Z)/15:0/23:1(9Z)); CL(10:0/14:1(9Z)/15:0/25:0); CL(10:0/14:1(9Z)/15:0/25:1(11Z)); CL(10:0/14:1(9Z)/15:0/25:1(9Z)); CL(10:0/14:1(9Z)/15:0/27:0); CL(10:0/14:1(9Z)/15:0/27:1(11Z)); CL(10:0/14:1(9Z)/15:0/27:1(9Z)); CL(10:0/14:1(9Z)/15:0/29:0); CL(10:0/14:1(9Z)/15:1(11Z)/23:1(11Z)); CL(10:0/14:1(9Z)/15:1(11Z)/23:1(9Z)); CL(10:0/14:1(9Z)/15:1(11Z)/25:0); CL(10:0/14:1(9Z)/15:1(11Z)/25:1(11Z)); CL(10:0/14:1(9Z)/15:1(11Z)/25:1(9Z)); CL(10:0/14:1(9Z)/15:1(11Z)/27:0); CL(10:0/14:1(9Z)/15:1(11Z)/27:1(11Z)); CL(10:0/14:1(9Z)/15:1(11Z)/27:1(9Z)); CL(10:0/14:1(9Z)/15:1(11Z)/29:0); CL(10:0/14:1(9Z)/15:1(9Z)/23:1(11Z)); CL(10:0/14:1(9Z)/15:1(9Z)/23:1(9Z)); CL(10:0/14:1(9Z)/15:1(9Z)/25:0); CL(10:0/14:1(9Z)/15:1(9Z)/25:1(11Z)); CL(10:0/14:1(9Z)/15:1(9Z)/25:1(9Z)); CL(10:0/14:1(9Z)/15:1(9Z)/27:0); CL(10:0/14:1(9Z)/15:1(9Z)/27:1(11Z)); CL(10:0/14:1(9Z)/15:1(9Z)/27:1(9Z)); CL(10:0/14:1(9Z)/15:1(9Z)/29:0); CL(10:0/14:1(9Z)/16:0/20:0); CL(10:0/14:1(9Z)/16:0/20:1(11Z)); CL(10:0/14:1(9Z)/16:0/20:1(13Z)); CL(10:0/14:1(9Z)/16:0/22:0); CL(10:0/14:1(9Z)/16:0/22:1(11Z)); CL(10:0/14:1(9Z)/16:0/22:1(9Z)); CL(10:0/14:1(9Z)/16:0/24:0); CL(10:0/14:1(9Z)/16:0/24:1(11Z)); CL(10:0/14:1(9Z)/16:0/24:1(9Z)); CL(10:0/14:1(9Z)/16:0/26:0); CL(10:0/14:1(9Z)/16:0/26:1(11Z)); CL(10:0/14:1(9Z)/16:0/26:1(9Z)); CL(10:0/14:1(9Z)/16:0/28:0); CL(10:0/14:1(9Z)/16:0/28:1(11Z)); CL(10:0/14:1(9Z)/16:0/28:1(9Z)); CL(10:0/14:1(9Z)/16:0/30:0); CL(10:0/14:1(9Z)/16:1(11Z)/20:0); CL(10:0/14:1(9Z)/16:1(11Z)/20:1(11Z)); CL(10:0/14:1(9Z)/16:1(11Z)/20:1(13Z)); CL(10:0/14:1(9Z)/16:1(11Z)/22:0); CL(10:0/14:1(9Z)/16:1(11Z)/22:1(11Z)); CL(10:0/14:1(9Z)/16:1(11Z)/22:1(9Z)); CL(10:0/14:1(9Z)/16:1(11Z)/24:0); CL(10:0/14:1(9Z)/16:1(11Z)/24:1(11Z)); CL(10:0/14:1(9Z)/16:1(11Z)/24:1(9Z)); CL(10:0/14:1(9Z)/16:1(11Z)/26:0); CL(10:0/14:1(9Z)/16:1(11Z)/26:1(11Z)); CL(10:0/14:1(9Z)/16:1(11Z)/26:1(9Z)); CL(10:0/14:1(9Z)/16:1(11Z)/28:0); CL(10:0/14:1(9Z)/16:1(11Z)/28:1(11Z)); CL(10:0/14:1(9Z)/16:1(11Z)/28:1(9Z)); CL(10:0/14:1(9Z)/16:1(11Z)/30:0); CL(10:0/14:1(9Z)/16:1(9Z)/20:0); CL(10:0/14:1(9Z)/16:1(9Z)/20:1(11Z)); CL(10:0/14:1(9Z)/16:1(9Z)/20:1(13Z)); CL(10:0/14:1(9Z)/16:1(9Z)/22:0); CL(10:0/14:1(9Z)/16:1(9Z)/22:1(11Z)); CL(10:0/14:1(9Z)/16:1(9Z)/22:1(9Z)); CL(10:0/14:1(9Z)/16:1(9Z)/24:0); CL(10:0/14:1(9Z)/16:1(9Z)/24:1(11Z)); CL(10:0/14:1(9Z)/16:1(9Z)/24:1(9Z)); CL(10:0/14:1(9Z)/16:1(9Z)/26:0); CL(10:0/14:1(9Z)/16:1(9Z)/26:1(11Z)); CL(10:0/14:1(9Z)/16:1(9Z)/26:1(9Z)); CL(10:0/14:1(9Z)/16:1(9Z)/28:0); CL(10:0/14:1(9Z)/16:1(9Z)/28:1(11Z)); CL(10:0/14:1(9Z)/16:1(9Z)/28:1(9Z)); CL(10:0/14:1(9Z)/16:1(9Z)/30:0); CL(10:0/14:1(9Z)/18:0/18:0); CL(10:0/14:1(9Z)/18:0/18:1(11Z)); CL(10:0/14:1(9Z)/18:0/18:1(9Z)); CL(10:0/14:1(9Z)/18:0/20:0); CL(10:0/14:1(9Z)/18:0/20:1(11Z)); CL(10:0/14:1(9Z)/18:0/20:1(13Z)); CL(10:0/14:1(9Z)/18:0/22:0); CL(10:0/14:1(9Z)/18:0/22:1(11Z)); CL(10:0/14:1(9Z)/18:0/22:1(9Z)); CL(10:0/14:1(9Z)/18:0/24:0); CL(10:0/14:1(9Z)/18:0/24:1(11Z)); CL(10:0/14:1(9Z)/18:0/24:1(9Z)); CL(10:0/14:1(9Z)/18:0/26:0); CL(10:0/14:1(9Z)/18:0/26:1(11Z)); CL(10:0/14:1(9Z)/18:0/26:1(9Z)); CL(10:0/14:1(9Z)/18:0/28:0); CL(10:0/14:1(9Z)/18:0/28:1(11Z)); CL(10:0/14:1(9Z)/18:0/28:1(9Z)); CL(10:0/14:1(9Z)/18:0/30:0); CL(10:0/14:1(9Z)/18:1(11Z)/18:1(11Z)); CL(10:0/14:1(9Z)/18:1(11Z)/18:1(9Z)); CL(10:0/14:1(9Z)/18:1(11Z)/20:0); CL(10:0/14:1(9Z)/18:1(11Z)/20:1(11Z)); CL(10:0/14:1(9Z)/18:1(11Z)/20:1(13Z)); CL(10:0/14:1(9Z)/18:1(11Z)/22:0); CL(10:0/14:1(9Z)/18:1(11Z)/22:1(11Z)); CL(10:0/14:1(9Z)/18:1(11Z)/22:1(9Z)); CL(10:0/14:1(9Z)/18:1(11Z)/24:0); CL(10:0/14:1(9Z)/18:1(11Z)/24:1(11Z)); CL(10:0/14:1(9Z)/18:1(11Z)/24:1(9Z)); CL(10:0/14:1(9Z)/18:1(11Z)/26:0); CL(10:0/14:1(9Z)/18:1(11Z)/26:1(11Z)); CL(10:0/14:1(9Z)/18:1(11Z)/26:1(9Z)); CL(10:0/14:1(9Z)/18:1(11Z)/28:0); CL(10:0/14:1(9Z)/18:1(11Z)/28:1(11Z)); CL(10:0/14:1(9Z)/18:1(11Z)/28:1(9Z)); CL(10:0/14:1(9Z)/18:1(11Z)/30:0); CL(10:0/14:1(9Z)/18:1(9Z)/18:1(11Z)); CL(10:0/14:1(9Z)/18:1(9Z)/18:1(9Z)); CL(10:0/14:1(9Z)/18:1(9Z)/20:0); CL(10:0/14:1(9Z)/18:1(9Z)/20:1(11Z)); CL(10:0/14:1(9Z)/18:1(9Z)/20:1(13Z)); CL(10:0/14:1(9Z)/18:1(9Z)/22:0); CL(10:0/14:1(9Z)/18:1(9Z)/22:1(11Z)); CL(10:0/14:1(9Z)/18:1(9Z)/22:1(9Z)); CL(10:0/14:1(9Z)/18:1(9Z)/24:0); CL(10:0/14:1(9Z)/18:1(9Z)/24:1(11Z)); CL(10:0/14:1(9Z)/18:1(9Z)/24:1(9Z)); CL(10:0/14:1(9Z)/18:1(9Z)/26:0); CL(10:0/14:1(9Z)/18:1(9Z)/26:1(11Z)); CL(10:0/14:1(9Z)/18:1(9Z)/26:1(9Z)); CL(10:0/14:1(9Z)/18:1(9Z)/28:0); CL(10:0/14:1(9Z)/18:1(9Z)/28:1(11Z)); CL(10:0/14:1(9Z)/18:1(9Z)/28:1(9Z)); CL(10:0/14:1(9Z)/18:1(9Z)/30:0); CL(10:0/14:1(9Z)/20:0/20:0); CL(10:0/14:1(9Z)/20:0/20:1(11Z)); CL(10:0/14:1(9Z)/20:0/20:1(13Z)); CL(10:0/14:1(9Z)/20:0/22:0); CL(10:0/14:1(9Z)/20:0/22:1(11Z)); CL(10:0/14:1(9Z)/20:0/22:1(9Z)); CL(10:0/14:1(9Z)/20:0/24:0); CL(10:0/14:1(9Z)/20:0/24:1(11Z)); CL(10:0/14:1(9Z)/20:0/24:1(9Z)); CL(10:0/14:1(9Z)/20:0/26:0); CL(10:0/14:1(9Z)/20:0/26:1(11Z)); CL(10:0/14:1(9Z)/20:0/26:1(9Z)); CL(10:0/14:1(9Z)/20:0/28:0); CL(10:0/14:1(9Z)/20:0/28:1(11Z)); CL(10:0/14:1(9Z)/20:0/28:1(9Z)); CL(10:0/14:1(9Z)/20:1(11Z)/20:1(11Z)); CL(10:0/14:1(9Z)/20:1(11Z)/20:1(13Z)); CL(10:0/14:1(9Z)/20:1(11Z)/22:0); CL(10:0/14:1(9Z)/20:1(11Z)/22:1(11Z)); CL(10:0/14:1(9Z)/20:1(11Z)/22:1(9Z)); CL(10:0/14:1(9Z)/20:1(11Z)/24:0); CL(10:0/14:1(9Z)/20:1(11Z)/24:1(11Z)); CL(10:0/14:1(9Z)/20:1(11Z)/24:1(9Z)); CL(10:0/14:1(9Z)/20:1(11Z)/26:0); CL(10:0/14:1(9Z)/20:1(11Z)/26:1(11Z)); CL(10:0/14:1(9Z)/20:1(11Z)/26:1(9Z)); CL(10:0/14:1(9Z)/20:1(11Z)/28:0); CL(10:0/14:1(9Z)/20:1(11Z)/28:1(11Z)); CL(10:0/14:1(9Z)/20:1(11Z)/28:1(9Z)); CL(10:0/14:1(9Z)/20:1(13Z)/20:1(11Z)); CL(10:0/14:1(9Z)/20:1(13Z)/20:1(13Z)); CL(10:0/14:1(9Z)/20:1(13Z)/22:0); CL(10:0/14:1(9Z)/20:1(13Z)/22:1(11Z)); CL(10:0/14:1(9Z)/20:1(13Z)/22:1(9Z)); CL(10:0/14:1(9Z)/20:1(13Z)/24:0); CL(10:0/14:1(9Z)/20:1(13Z)/24:1(11Z)); CL(10:0/14:1(9Z)/20:1(13Z)/24:1(9Z)); CL(10:0/14:1(9Z)/20:1(13Z)/26:0); CL(10:0/14:1(9Z)/20:1(13Z)/26:1(11Z)); CL(10:0/14:1(9Z)/20:1(13Z)/26:1(9Z)); CL(10:0/14:1(9Z)/20:1(13Z)/28:0); CL(10:0/14:1(9Z)/20:1(13Z)/28:1(11Z)); CL(10:0/14:1(9Z)/20:1(13Z)/28:1(9Z)); CL(10:0/14:1(9Z)/22:0/22:0); CL(10:0/14:1(9Z)/22:0/22:1(11Z)); CL(10:0/14:1(9Z)/22:0/22:1(9Z)); CL(10:0/14:1(9Z)/22:0/24:0); CL(10:0/14:1(9Z)/22:0/24:1(11Z)); CL(10:0/14:1(9Z)/22:0/24:1(9Z)); CL(10:0/14:1(9Z)/22:0/26:0); CL(10:0/14:1(9Z)/22:0/26:1(11Z)); CL(10:0/14:1(9Z)/22:0/26:1(9Z)); CL(10:0/14:1(9Z)/22:1(11Z)/22:1(11Z)); CL(10:0/14:1(9Z)/22:1(11Z)/22:1(9Z)); CL(10:0/14:1(9Z)/22:1(11Z)/24:0); CL(10:0/14:1(9Z)/22:1(11Z)/24:1(11Z)); CL(10:0/14:1(9Z)/22:1(11Z)/24:1(9Z)); CL(10:0/14:1(9Z)/22:1(11Z)/26:0); CL(10:0/14:1(9Z)/22:1(11Z)/26:1(11Z)); CL(10:0/14:1(9Z)/22:1(11Z)/26:1(9Z)); CL(10:0/14:1(9Z)/22:1(9Z)/22:1(11Z)); CL(10:0/14:1(9Z)/22:1(9Z)/22:1(9Z)); CL(10:0/14:1(9Z)/22:1(9Z)/24:0); CL(10:0/14:1(9Z)/22:1(9Z)/24:1(11Z)); CL(10:0/14:1(9Z)/22:1(9Z)/24:1(9Z)); CL(10:0/14:1(9Z)/22:1(9Z)/26:0); CL(10:0/14:1(9Z)/22:1(9Z)/26:1(11Z)); CL(10:0/14:1(9Z)/22:1(9Z)/26:1(9Z)); CL(10:0/14:1(9Z)/23:1(11Z)/23:1(11Z)); CL(10:0/14:1(9Z)/23:1(11Z)/23:1(9Z)); CL(10:0/14:1(9Z)/23:1(11Z)/25:0); CL(10:0/14:1(9Z)/23:1(11Z)/25:1(11Z)); CL(10:0/14:1(9Z)/23:1(11Z)/25:1(9Z)); CL(10:0/14:1(9Z)/23:1(9Z)/23:1(11Z)); CL(10:0/14:1(9Z)/23:1(9Z)/23:1(9Z)); CL(10:0/14:1(9Z)/23:1(9Z)/25:0); CL(10:0/14:1(9Z)/23:1(9Z)/25:1(11Z)); CL(10:0/14:1(9Z)/23:1(9Z)/25:1(9Z)); CL(10:0/14:1(9Z)/24:0/24:0); CL(10:0/14:1(9Z)/24:1(11Z)/24:0); CL(10:0/14:1(9Z)/24:1(11Z)/24:1(11Z)); CL(10:0/14:1(9Z)/24:1(11Z)/24:1(9Z)); CL(10:0/14:1(9Z)/24:1(9Z)/24:0); CL(10:0/14:1(9Z)/24:1(9Z)/24:1(11Z)); CL(10:0/14:1(9Z)/24:1(9Z)/24:1(9Z)); CL(10:0/15:0/15:0/18:0); CL(10:0/15:0/15:0/20:0); CL(10:0/15:0/15:0/20:1(11Z)); CL(10:0/15:0/15:0/20:1(13Z)); CL(10:0/15:0/15:0/22:0); CL(10:0/15:0/15:0/22:1(11Z)); CL(10:0/15:0/15:0/22:1(9Z)); CL(10:0/15:0/15:0/24:0); CL(10:0/15:0/15:0/24:1(11Z)); CL(10:0/15:0/15:0/24:1(9Z)); CL(10:0/15:0/15:0/26:0); CL(10:0/15:0/15:0/26:1(11Z)); CL(10:0/15:0/15:0/26:1(9Z)); CL(10:0/15:0/15:0/28:0); CL(10:0/15:0/15:0/28:1(11Z)); CL(10:0/15:0/15:0/28:1(9Z)); CL(10:0/15:0/15:0/30:0); CL(10:0/15:0/15:1(11Z)/20:0); CL(10:0/15:0/15:1(11Z)/20:1(11Z)); CL(10:0/15:0/15:1(11Z)/20:1(13Z)); CL(10:0/15:0/15:1(11Z)/22:0); CL(10:0/15:0/15:1(11Z)/22:1(11Z)); CL(10:0/15:0/15:1(11Z)/22:1(9Z)); CL(10:0/15:0/15:1(11Z)/24:0); CL(10:0/15:0/15:1(11Z)/24:1(11Z)); CL(10:0/15:0/15:1(11Z)/24:1(9Z)); CL(10:0/15:0/15:1(11Z)/26:0); CL(10:0/15:0/15:1(11Z)/26:1(11Z)); CL(10:0/15:0/15:1(11Z)/26:1(9Z)); CL(10:0/15:0/15:1(11Z)/28:0); CL(10:0/15:0/15:1(11Z)/28:1(11Z)); CL(10:0/15:0/15:1(11Z)/28:1(9Z)); CL(10:0/15:0/15:1(11Z)/30:0); CL(10:0/15:0/15:1(9Z)/20:0); CL(10:0/15:0/15:1(9Z)/20:1(11Z)); CL(10:0/15:0/15:1(9Z)/20:1(13Z)); CL(10:0/15:0/15:1(9Z)/22:0); CL(10:0/15:0/15:1(9Z)/22:1(11Z)); CL(10:0/15:0/15:1(9Z)/22:1(9Z)); CL(10:0/15:0/15:1(9Z)/24:0); CL(10:0/15:0/15:1(9Z)/24:1(11Z)); CL(10:0/15:0/15:1(9Z)/24:1(9Z)); CL(10:0/15:0/15:1(9Z)/26:0); CL(10:0/15:0/15:1(9Z)/26:1(11Z)); CL(10:0/15:0/15:1(9Z)/26:1(9Z)); CL(10:0/15:0/15:1(9Z)/28:0); CL(10:0/15:0/15:1(9Z)/28:1(11Z)); CL(10:0/15:0/15:1(9Z)/28:1(9Z)); CL(10:0/15:0/15:1(9Z)/30:0); CL(10:0/15:0/16:0/23:1(11Z)); CL(10:0/15:0/16:0/23:1(9Z)); CL(10:0/15:0/16:0/25:0); CL(10:0/15:0/16:0/25:1(11Z)); CL(10:0/15:0/16:0/25:1(9Z)); CL(10:0/15:0/16:0/27:0); CL(10:0/15:0/16:0/27:1(11Z)); CL(10:0/15:0/16:0/27:1(9Z)); CL(10:0/15:0/16:0/29:0); CL(10:0/15:0/16:1(11Z)/23:1(11Z)); CL(10:0/15:0/16:1(11Z)/23:1(9Z)); CL(10:0/15:0/16:1(11Z)/25:0); CL(10:0/15:0/16:1(11Z)/25:1(11Z)); CL(10:0/15:0/16:1(11Z)/25:1(9Z)); CL(10:0/15:0/16:1(11Z)/27:0); CL(10:0/15:0/16:1(11Z)/27:1(11Z)); CL(10:0/15:0/16:1(11Z)/27:1(9Z)); CL(10:0/15:0/16:1(11Z)/29:0); CL(10:0/15:0/16:1(9Z)/23:1(11Z)); CL(10:0/15:0/16:1(9Z)/23:1(9Z)); CL(10:0/15:0/16:1(9Z)/25:0); CL(10:0/15:0/16:1(9Z)/25:1(11Z)); CL(10:0/15:0/16:1(9Z)/25:1(9Z)); CL(10:0/15:0/16:1(9Z)/27:0); CL(10:0/15:0/16:1(9Z)/27:1(11Z)); CL(10:0/15:0/16:1(9Z)/27:1(9Z)); CL(10:0/15:0/16:1(9Z)/29:0); CL(10:0/15:0/18:0/23:1(11Z)); CL(10:0/15:0/18:0/23:1(9Z)); CL(10:0/15:0/18:0/25:0); CL(10:0/15:0/18:0/25:1(11Z)); CL(10:0/15:0/18:0/25:1(9Z)); CL(10:0/15:0/18:0/27:0); CL(10:0/15:0/18:0/27:1(11Z)); CL(10:0/15:0/18:0/27:1(9Z)); CL(10:0/15:0/18:0/29:0); CL(10:0/15:0/18:1(11Z)/23:1(11Z)); CL(10:0/15:0/18:1(11Z)/23:1(9Z)); CL(10:0/15:0/18:1(11Z)/25:0); CL(10:0/15:0/18:1(11Z)/25:1(11Z)); CL(10:0/15:0/18:1(11Z)/25:1(9Z)); CL(10:0/15:0/18:1(11Z)/27:0); CL(10:0/15:0/18:1(11Z)/27:1(11Z)); CL(10:0/15:0/18:1(11Z)/27:1(9Z)); CL(10:0/15:0/18:1(11Z)/29:0); CL(10:0/15:0/18:1(9Z)/23:1(11Z)); CL(10:0/15:0/18:1(9Z)/23:1(9Z)); CL(10:0/15:0/18:1(9Z)/25:0); CL(10:0/15:0/18:1(9Z)/25:1(11Z)); CL(10:0/15:0/18:1(9Z)/25:1(9Z)); CL(10:0/15:0/18:1(9Z)/27:0); CL(10:0/15:0/18:1(9Z)/27:1(11Z)); CL(10:0/15:0/18:1(9Z)/27:1(9Z)); CL(10:0/15:0/18:1(9Z)/29:0); CL(10:0/15:0/20:0/23:1(11Z)); CL(10:0/15:0/20:0/23:1(9Z)); CL(10:0/15:0/20:0/25:0); CL(10:0/15:0/20:0/25:1(11Z))